Pathway: 5-phospho-alpha-D-ribose 1-diphosphate biosynthesis
Organism: Cupriavidus pinatubonensis (strain JMP 134 / LMG 1197) (Cupriavidus necator (strain JMP 134))

Class: Metabolic intermediate biosynthesis

Sub-pathway: 5-phospho-alpha-D-ribose 1-diphosphate from D-ribose 5-phosphate (route II)
Step 3 of 3: Bifunctional ribose 1,5-bisphosphokinase-thymidine phosphorylase, gene phnN (Reut_B3746), UniProt Q46UT0, EC 2.7.4.23, 2.4.2.4
  alpha-D-ribose 1,5-bisphosphate + ATP = 5-phospho-alpha-D-ribose 1-diphosphate + ADP [RHEA:20109]
  thymidine + phosphate = 2-deoxy-alpha-D-ribose 1-phosphate + thymine [RHEA:16037]
  Function: Catalyzes the phosphorylation of ribose 1,5-bisphosphate to 5-phospho-D-ribosyl alpha-1-diphosphate (PRPP).
